AlsR regulon
Escherichia coli str. K-12 substr. MG1655, RegPrecise 3

Biological process: Allose utilization
Effector: D-allose
Regulator family: RpiR
Regulator locus tag: b4089
Regulog: AlsR - Enterobacteriales
Regulator type: Transcription factor
Regulation mode: repressor
Size: 7 genes in 2 operons
Method: comparative genomics reconstruction; positions are relative to the first gene's start codon

Regulated operons:
Operon alsR-alsB-alsA-alsC-alsE-alsK
  Site: GATCTGTTTTACAGAGT at -264 (score 5.3)
  alsR (b4089): Transcriptional regulator of D-allose utilization, RpiR family
  alsB (b4088): D-allose ABC transporter, substrate-binding component
  alsA (b4087): D-allose ABC transporter, ATPase component
  alsC (b4086): D-allose ABC transporter, permease component
  alsE (b4085): D-allulose-6-phosphate 3-epimerase (EC 5.1.3.-)
  alsK (b4084): D-allose kinase (EC 2.7.1.55)
Operon rpiB
  Site: ACTCTGTAAAACAGATC at -111 (score 5.3)
  rpiB (b4090): D-allose-6-phosphate isomerase (EC 5.3.1.-) / Ribose 5-phosphate isomerase B (EC 5.3.1.6)
